Caption: Ras/Rac1/MEK/ERK signaling pathway seems to be regulated by and regulates superoxide anion production during melan-a anchorage blockade and its activation could be responsible for the high Dnmt1 protein level and changes in global DNA methylation during the loss of cell adhesion. Anchorage blockade might promote an epigenetic reprogramming in order to adapt the cells to the new microenvironmental condition and contribute to the acquisition of a malignant phenotype.
Paper: Ras and Rac1, Frequently Mutated in Melanomas, Are Activated by Superoxide Anion, Modulate Dnmt1 Level and Are Causally Related to Melanocyte Malignant Transformation. Fernanda Molognoni, et al. PLoS One. 2013;8(12):e81937. PMC3864863, F7
Pathway figure: Ras and Rac1, Frequently Mutated in Melanomas, Are Activated by Superoxide Anion, Modulate Dnmt1 Level and Are Causally Related to Melanocyte Malignant Transformation
